MNXR170703: 4-hydroxybenzoate brominase (decarboxylating)

Reaction: 3,4-dihydroxybenzoate + 2 H(+) + O2 + NADPH + bromide = NADP(+) + 3-bromo-4,5-dihydroxybenzoate + 2 H2O
Mass and charge balanced.
Compounds:
- 3,4-dihydroxybenzoate (MNXM1137687; chebi:36241), C7H5O4, charge -1, SMILES O=C([O-])C1=CC(O)=C(O)C=C1
- H(+) (MNXM1; mnx:PROTON), H, charge 1, SMILES [H+]
- O2 (MNXM735438; chebi:15379), O2, charge 0, SMILES O=O
- NADPH (MNXM738702; chebi:57783), C21H26N7O17P3, charge -4, SMILES NC(=O)C1=CN([C@@H]2O[C@H](COP(=O)([O-])OP(=O)([O-])OC[C@H]3O[C@@H](N4C=NC5=C4N=CN=C5N)[C@H](OP(=O)([O-])[O-])[C@@H]3O)[C@@H](O)[C@H]2O)C=CC1
- bromide (MNXM740736; chebi:15858), Br, charge -1, SMILES [Br-]
- NADP(+) (MNXM5; chebi:58349), C21H25N7O17P3, charge -3, SMILES NC(=O)C1=CC=C[N+]([C@@H]2O[C@H](COP(=O)([O-])OP(=O)([O-])OC[C@H]3O[C@@H](N4C=NC5=C4N=CN=C5N)[C@H](OP(=O)([O-])[O-])[C@@H]3O)[C@@H](O)[C@H]2O)=C1
- 3-bromo-4,5-dihydroxybenzoate (MNXM746115; chebi:140211), C7H4BrO4, charge -1, SMILES O=C([O-])C1=CC(O)=C(O)C(Br)=C1
- H2O (WATER; mnx:WATER), H2O, charge 0, SMILES [H]O[H]
EC numbers: 1.14.19.55 (4-hydroxybenzoate brominase (decarboxylating))

The same reaction in each source database:
- KEGG R12019: 3,4-Dihydroxybenzoate + NADPH + Bromide + Oxygen + 2 H+ <=> 3-Bromo-4,5-dihydroxybenzoate + NADP+ + 2 H2O
- MetaCyc RXN-19112: protocatechuate + bromide + dioxygen + NADPH + 2 H+ => 3-bromo-4,5-dihydroxybenzoate + 2 H2O + NADP+
- Rhea 56372: 3,4-dihydroxybenzoate + bromide + NADPH + O2 + 2 H(+) = 3-bromo-4,5-dihydroxybenzoate + NADP(+) + 2 H2O
- ModelSEED rxn48186: NADPH + O2 + 2 H+ + Protocatechuate + HBr = 2 H2O + NADP + 3-bromo-4,5-dihydroxybenzoate
